Dual Faces of Oestrogen: The Impact of Exogenous Oestrogen on the Physiological and Pathophysiological Functions of Tissues and Organs
The Dual Faces of Oestrogen: The Impact of Exogenous Oestrogen on the Physiological and Pathophysiological Functions of Tissues and Organs. Joanna Bartkowiak-Wieczorek, et al. Int J Mol Sci. 2024 Aug;25(15). PMC11311417, F3

The metabolic pathway of oestrogen and cortisol biosynthesis from the precursor 17-α-Hydroxyprogesterone
